Reaction: nicotinamide (MNXM216) + H2O (WATER) = nicotinate (MNXM274) + NH4(+) (MNXM729302)
Mass and charge balanced.
Compounds:
- nicotinamide (MNXM216; chebi:17154), C6H6N2O, charge 0, SMILES NC(=O)C1=CC=CN=C1
- H2O (WATER; mnx:WATER), H2O, charge 0, SMILES [H]O[H]
- nicotinate (MNXM274; chebi:32544), C6H4NO2, charge -1, SMILES O=C([O-])C1=CN=CC=C1
- NH4(+) (MNXM729302; chebi:28938), H4N, charge 1, SMILES [H][N+]([H])([H])[H]

The same reaction in each source database:
- BiGG: Nicotinate + Ammonium = H2O H2O + Nicotinamide
- KEGG: Nicotinamide + H2O <=> Nicotinate + Ammonia
- MetaCyc: nicotinamide + H2O => ammonium + nicotinate
- Rhea: nicotinamide + H2O = nicotinate + NH4(+)
- ModelSEED: H2O + Nicotinamide = NH3 + Niacin
- VMH: Water + Nicotinamide => Ammonium + Nicotinate

Names: Nicotinamidase; Nicotinamidase reversible mitochondrial; nicotinamide amidohydrolase; Nicotinamide amidohydrolase; R01268; YNDase; nicotinamidase; nicotinamidase, reversible; nicotinamide amidase; nicotinamide deaminase; nicotinaminase; NNAM; PNC1_2; nicotinamidase, reversible, mitochondrial; NNAMrm; NICOTINAMID-RXN; reac_525; R314-RXN.d; R314-RXN.e; amidase
EC numbers: 3.5.1.19 (nicotinamidase); 3.5.1.4 (amidase)
Source identifiers: BiGG NNAM, BiGG NNAMrm, KEGG R01268, MetaCyc NICOTINAMID-RXN, Rhea 14545, ModelSEED rxn00938, ModelSEED rxn30041, ModelSEED rxn30187, ModelSEED rxn30414, ModelSEED rxn30738, ModelSEED rxn38279, ModelSEED rxn38280, VMH NNAM
MetaNetX MNXR101977
